Glutamate Metabolism in Escherichia coli IHE3034
Subsystem of iECOK1_1307, a genome-scale metabolic model of Escherichia coli IHE3034. It holds 6 reactions and 9 genes.

1. Glutaminase, EC 6.3.5.2, 4.3.3.6, 6.3.5.5, 1.4.7.1, 6.3.5.4, 3.5.1.2, 6.3.4.2, 1.4.1.13, 3.5.1.38
   L-Glutamine + H2O -> L-Glutamate + Ammonium  (periplasm)
   Genes: ansB [ECOK1_3345]

2. Glutamine synthetase, EC 6.3.1.2
   ATP + L-Glutamate + Ammonium -> ADP + L-Glutamine + H+ + Phosphate  (cytosol)
   Genes: glnA [ECOK1_4341]

3. Glutaminase, EC 6.3.5.2, 4.3.3.6, 6.3.5.5, 1.4.7.1, 6.3.5.4, 3.5.1.2, 6.3.4.2, 1.4.1.13, 3.5.1.38
   L-Glutamine + H2O -> L-Glutamate + Ammonium  (cytosol)
   Genes: pabB [ECOK1_1929] or ECOK1_0469 or glsA [ECOK1_1671]

4. Glutamate Decarboxylase, EC 4.1.1.15
   L-Glutamate + H+ -> 4-Aminobutanoate + CO2  (cytosol)
   Genes: gadB [ECOK1_1647]

5. Glutamate dehydrogenase (NADP), EC 1.4.1.13, 1.4.1.3, 1.4.1.4
   L-Glutamate + H2O + NADP+ <-> 2-Oxoglutarate + H+ + NADPH + Ammonium  (cytosol)
   Genes: gdhA [ECOK1_1881]

6. Glutamate synthase (NADPH), EC 1.4.1.13
   2-Oxoglutarate + L-Glutamine + H+ + NADPH -> 2 L-Glutamate + NADP+  (cytosol)
   Genes: gltB [ECOK1_3633] and gltD [ECOK1_3634]

Genes: glnA, gadB, gdhA, pabB, ECOK1_0469, glsA, ansB, gltB, gltD